Organism: Homo sapiens

Regulation collected from pathway and interaction resources:
- LAG3 (Lymphocyte activation gene 3 protein) inhibits [this complex] [SIGNOR; PMID 35413245]

Target: CHEBI:166824+CHEBI:53000+HLA-DQA1+HLA-DRB3
Identifier: complex of CHEBI:166824_CHEBI:53000_P01909_P79483